MNXR203458: reaction in the MetaNetX namespace

Reaction: UDP (MNXM1102128) + siamenoside I (MNXM1410076) + H(+) (MNXM1) = UDP-alpha-D-glucose (MNXM1364019) + mogroside III-A1 (MNXM1411110)
Mass and charge balanced.

The same reaction in each source database:
- Rhea 81903: mogroside III-A1 + UDP-alpha-D-glucose = siamenoside I + UDP + H(+)
